Organism: Homo sapiens
Source: Almen2009, classes

Members (2):
1. SLC43A1, SLC43A2

Category: MFS;SLC;SLC43